# Mgll (Monoglyceride lipase, Q8R431), Rattus norvegicus

Lipid metabolism enzyme curated in SwissLipids (SLP:000001427). Curated reactions: 1.

- H2O + 2-(5Z,8Z,11Z,14Z)-eicosatetraenoylglycerol => (5Z,8Z,11Z,14Z)-eicosatetraenoate + glycerol + H+ [RHEA:26133]